Organism: Homo sapiens
Location: Secreted
General function: Involved in binding
Specific function: Might act as an inhibitor of spontaneous calcium carbonate precipitation. May be associated with neuronal sprouting in brain, and with brain and pancreas regeneration
Domains: Lectin_C (PF00059)

Associated metabolites
Calcium

Gene Ontology
Function: binding

References
PMID 15489334, PMID 15340161, PMID 2963000, PMID 2332435, PMID 2525567, PMID 3665916, PMID 3541906, PMID 3908481, PMID 2493268, PMID 3108036, PMID 2764894, PMID 2226837, PMID 2394826, PMID 8654365, PMID 10625646, PMID 8961348

Protein: Lithostathine-1-alpha (gene REG1A, UniProt P05451, HMDBP07966, locus 2p12); also called ICRF, Islet cells regeneration factor, Islet of Langerhans regenerating protein, PSP, PTP, Pancreatic stone protein, Pancreatic thread protein, REG, REG-1-alpha, Regenerating islet-derived protein 1-alpha, Regenerating protein I alpha